Pathway figure: Protein Family Analysis to Identify ASTREL Genes.(A) Schematic diagram of the OrthoMCL approach to cluster protein families separately among monocot and eudicot species and then filtering for protein families present in species with EDS1
Paper: Convergent Loss of an EDS1/PAD4 Signaling Pathway in Several Plant Lineages Reveals Coevolved Components of Plant Immunity and Drought Response. Erin L. Baggs, et al. Plant Cell. 2020 Jul;32(7):2158-2177. PMC7346574, F5
Candidate Homo sapiens genes, from OCR of the figure and alias matching: CD48, RCC1, BCR

Caption: Protein Family Analysis to Identify ASTREL Genes.(A) Schematic diagram of the OrthoMCL approach to cluster protein families separately among monocot and eudicot species and then filtering for protein families present in species with EDS1. Proteins are denoted by different line drawings, colored by species of origin. Phylogenetic trees represent gene trees for each protein. The diagram at the bottom provides the number of Arabidopsis proteins that are absent only in monocots, eudicots, or in all angiosperms without EDS1.(B) Illustration of the GeneSeqToFamily method, which uses monocot and eudicot proteomes together to establish gene trees across the angiosperms.(C) Diagram summarizing the results of the two methods. Genes and numbers marked in red are those subsequently referred to as ASTREL genes.(D) Schematic of gene clustering followed by blastp and tblastn to filter ASTREL genes for presence or absence in the A. officinalis genome.
